Olfr1260 (MGI:MGI:3031094)
Organism: Mus musculus
Type: Gene Ontology causal activity model

Annotated activities:
- Or4c35 acts causally upstream of or within sensory perception of smell [sequence alignment: PMID 14611657]
- Or4c35 acts causally upstream of or within G protein-coupled receptor signaling pathway [sequence alignment: PMID 14611657]
- Or4c35 has olfactory receptor activity [sequence alignment: PMID 14611657]
Other statements:
- Or4c35 (located in membrane) [sequence alignment: PMID 14611657]